Cenpj: innate immunity interactions
Curated in InnateDB. Organism: Mus musculus.

- Cenpj interacts with Irf8 (physical association; Cenpj dna). chromatin immunoprecipitation array, macrophage, ascites, PMID 21731497